enabled by CPX-568 Scer
Organism: Saccharomyces cerevisiae S288C
Type: Gene Ontology causal activity model
Gene products: CPX-568

Activities:
1. activity of CPX-568 [mutant phenotype: PMID 41297802]
   part of: nucleosome assembly [PMID 41297802]
2. activity of CPX-568 [mutant phenotype: PMID 41297802]
   part of: negative regulation of double-strand break repair via homologous recombination [PMID 41297802]